mefexamide
Mus musculus, Comparative Toxicogenomics Database, MeSH C100080

Effects on cell and tissue processes:
- mefexamide inhibits the reaction [[9-cis-retinal results in increased cellular response to high light intensity] which results in increased cell death], in Photoreceptor Cells, Cell Line (PMID 24519941)
